isopropanol biosynthesis (engineered)

7 reactions in ModelSEED biochemistry, ordered through shared intermediates.

1. pyruvate oxidoreductase (rxn20651): CoA + Pyruvate + Oxidized-ferredoxins <=> CO2 + Acetyl-CoA + H+ + Reduced-ferredoxins. EC 1.2.7.1
2. Acetyl-CoA:acetyl-CoA C-acetyltransferase (rxn00178): 2 Acetyl-CoA <=> CoA + Acetoacetyl-CoA. EC 2.3.1.9; dG'0 5.7 +/- 0.6 kcal/mol (openTECR)
3. Acetoacetyl-CoA hydrolase (rxn00989): H2O + Acetoacetyl-CoA => CoA + H+ + Acetoacetate. EC 3.1.2.11; dG'0 -9.5 +/- 1.6 kcal/mol (dGPredictor)
4. Acetoacetate carboxy-lyase (acetone-forming) (rxn00995): H+ + Acetoacetate => CO2 + Acetone. EC 4.1.1.4; dG'0 -7.8 +/- 1.1 kcal/mol (Group contribution)
5. Propan-2-ol:NADP+ oxidoreductase (rxn01130): NADPH + H+ + Acetone <=> NADP + 2-Propanol. EC 1.1.1.80; dG'0 -1.8 +/- 1.0 kcal/mol (openTECR)
6. unnamed reaction (rxn43338): CoA => 2 Acetyl-CoA
7. unnamed reaction (rxn45876): CoA + Pyruvate + 2 Oxidized-ferredoxins <=> CO2 + Acetyl-CoA + H+ + 2 Reduced-ferredoxins

Classes: Generation of Precursor Metabolite and Energy